Reaction: H2O + 7,8-Dihydroneopterin 3'-triphosphate <-> Diphosphate + Dihydroneopterin phosphate (SABIO-RK)